MetaCyc pathway: thiamine salvage IV (yeast)

7 reactions in ModelSEED biochemistry, ordered through shared intermediates.

1. rxn03108 | ATP:4-amino-2-methyl-5-phosphomethylpyrimidine phosphotransferase | ADP + 4-Amino-2-methyl-5-diphosphomethylpyrimidine => ATP + 4-Amino-5-phosphomethyl-2-methylpyrimidine | EC 2.7.4.7
2. rxn02484 | ATP:4-amino-5-hydroxymethyl-2-methylpyrimidine 5-phosphotransferase | ATP + Toxopyrimidine <=> ADP + H+ + 4-Amino-5-phosphomethyl-2-methylpyrimidine | EC 2.7.1.49; dG'0 -1.3 +/- 0.5 kcal/mol (eQuilibrator)
3. rxn00440 | ATP:thiamine diphosphotransferase | ATP + Thiamin <=> AMP + TPP | EC 2.7.6.2; dG'0 0.8 +/- 0.7 kcal/mol (eQuilibrator)
4. rxn01537 | Thiamin hydrolase | H2O + Thiamin <=> H+ + Toxopyrimidine + 4-Methyl-5--2-hydroxyethyl-thiazole | EC 3.5.99.2
5. rxn03075 | ATP:4-methyl-5-(2-hydroxyethyl)-thiazole 2-phosphotransferase | ATP + 4-Methyl-5--2-hydroxyethyl-thiazole <=> ADP + H+ + 4-Methyl-5--2-phosphoethyl-thiazole | EC 2.7.1.50; dG'0 -2.8 +/- 0.5 kcal/mol (eQuilibrator)
6. rxn02305 | 2-methyl-4-amino-5-hydroxymethylpyrimidine-diphosphate:4-methyl-5-(2-phosphoethyl)-thiazole 2-methyl-4-aminopyridine-5-methenyltransferase | H+ + 4-Methyl-5--2-phosphoethyl-thiazole + 4-Amino-2-methyl-5-diphosphomethylpyrimidine <=> PPi + Thiamine phosphate | EC 2.5.1.3; dG'0 -1.1 +/- 0.0 kcal/mol (openTECR)
7. rxn01539 | thiamin monophosphate phosphohydrolase | H2O + Thiamine phosphate => Phosphate + Thiamin | EC 3.1.3.-, 3.1.3.100, 3.1.3.2

Classes: Thiamine Salvage; Thiamine Biosynthesis; Vitamin Biosynthesis; Cofactor, Prosthetic Group, Electron Carrier, and Vitamin Biosynthesis

Contains: hydroxymethylpyrimidine salvage; thiamine diphosphate biosynthesis IV (eukaryotes); thiamine salvage III